Pathway: polypeptide chain elongation
Organism: Escherichia coli (strain 55989 / EAEC)

Class: Protein biosynthesis

Member: Elongation factor P, gene efp (EC55989_4702), UniProt B7LC03
  Location: Cytoplasm
  Function: Involved in peptide bond synthesis. Alleviates ribosome stalling that occurs when 3 or more consecutive Pro residues or the sequence PPG is present in a protein, possibly by augmenting the peptidyl transferase activity of the ribosome. Modification of Lys-34 is required for alleviation.
  Evidence for the pathway: by sequence model
Member: Elongation factor protein EfpL, gene efpL (EC55989_2425), UniProt B7LAJ5
  Location: Cytoplasm
  Function: Involved in peptide bond synthesis. Alleviates ribosome stalling at di-proline-containing sequences; in rare cases stalled nascent peptides lacking di-Pro can also be rescued.
  Evidence for the pathway: by sequence model
